Bordbar2011_TissueSpecific-Hepatocyte_MetabolicNetwork (BioModels MODEL1111070001): Nucleotide Metabolism
Organism: Homo sapiens
9 reactions and 6 genes.

1. cytidylate kinase (CMP) (CYTK1), EC 2.7.4.14, 2.7.4.25
   ATP + CMP <-> ADP + CDP  (cytoplasm)
   Genes: NM_016308.1

2. cytidylate kinase (CMP)(GTP) (CYTK3)
   CMP + GTP <-> CDP + GDP  (cytoplasm)

3. dihydroorotate dehydrogenase (mitochondrial) (DHORD3m_ubq10)
   (S)-Dihydroorotate [cytoplasm] + Ubiquinone-10 [mitochondrion] <-> Orotate [cytoplasm] + Ubiquinol-10 [mitochondrion]
   Genes: NM_001025193.1

4. methylenetetrahydrofolate reductase (NADPH2) (METFR)
   5-Methyltetrahydrofolate + NADP+ <-> 2 H+ + 5,10-Methylenetetrahydrofolate + NADPH  (cytoplasm)
   Genes: NM_005957.3

5. Nucleoside triphosphate pyrophosphorylase (atp) (NTPP6m)
   ATP + H2O -> AMP + H+ + Diphosphate  (mitochondrion)

6. phosphoribosylglycinamide synthetase (PRAGS)
   ATP + Glycine + 5-Phospho-beta-D-ribosylamine -> ADP + N1-(5-Phospho-D-ribosyl)glycinamide + H+ + Phosphate  (cytoplasm)
   Genes: NM_000819.3 or NM_175085.1

7. phosphoribosylglycinamide formyltransferase, irreversible (GARFTi)
   10-Formyltetrahydrofolate + N1-(5-Phospho-D-ribosyl)glycinamide -> N2-Formyl-N1-(5-phospho-D-ribosyl)glycinamide + H+ + 5,6,7,8-Tetrahydrofolate  (cytoplasm)
   Genes: NM_000819.3 or NM_175085.1

8. UMP kinase (UMPK), EC 2.7.4.14, 2.7.4.22, 2.7.4.4
   ATP + UMP <-> ADP + UDP  (cytoplasm)
   Genes: NM_016308.1

9. uridylate kinase (dUMP) (URIDK3)
   ATP + dUMP <-> ADP + dUDP  (cytoplasm)
   Genes: NM_012145.2 or NM_016308.1

Genes: NM_016308.1, NM_001025193.1, NM_000819.3, NM_175085.1, NM_005957.3, NM_012145.2